Curated chemical-gene interactions, Comparative Toxicogenomics Database
Organism: Mus musculus

The compound results in increased activity of protein:
- Aldh3a1 (PMID 21256123)

Interactions in context:
- 1-benzylimidazole inhibits the reaction [the compound promotes the reaction [Thiocarbamates analog results in decreased activity of ALDH2 protein]] (PMID 9585485)
- the compound promotes the reaction [Thiocarbamates analog results in decreased activity of ALDH2 protein] (PMID 9585485)
- CD38 gene mutant form inhibits the reaction [the compound promotes the reaction [FASL protein results in increased abundance of NAADP]] (PMID 20200208)
- CD38 gene mutant form promotes the reaction [Niacinamide inhibits the reaction [the compound promotes the reaction [FASL protein results in increased abundance of NAADP]]] (PMID 20200208)
- CYBB protein promotes the reaction [[Doxorubicin co-treated with the compound] results in increased abundance of Superoxides] (PMID 17275678)
- the compound promotes the reaction [Isoniazid results in decreased activity of CYP2E1 protein] (PMID 39047805)
- the compound promotes the reaction [FASL protein results in increased abundance of NAADP] (PMID 20200208)
- Niacinamide inhibits the reaction [the compound promotes the reaction [FASL protein results in increased abundance of NAADP]] (PMID 20200208)
- dipicolinic acid inhibits the reaction [[GLUD1 protein co-treated with Ketoglutaric Acids co-treated with the compound co-treated with Aminooxyacetic Acid] affects the reaction [Carbon Tetrachloride affects the abundance of Ammonia]] (PMID 26639393)
- [GLUD1 protein co-treated with Ketoglutaric Acids co-treated with the compound co-treated with Aminooxyacetic Acid] affects the reaction [Carbon Tetrachloride affects the abundance of Ammonia] (PMID 26639393)
- caffeic acid inhibits the reaction [Tetradecanoylphorbol Acetate inhibits the reaction [GSR protein results in increased oxidation of the compound]] (PMID 22036979)
- GSR protein results in increased oxidation of the compound (PMID 22036979)
- Tetradecanoylphorbol Acetate inhibits the reaction [GSR protein results in increased oxidation of the compound] (PMID 22036979)
- IDH2 protein mutant form results in increased abundance of the compound (PMID 27469509)
- Triazines inhibits the reaction [IDH2 protein mutant form results in increased abundance of the compound] (PMID 27469509)
- KEAP1 protein affects the abundance of the compound (PMID 21775727)
- the compound inhibits the reaction [TIGAR protein affects the reaction [1-Methyl-4-phenyl-1,2,3,6-tetrahydropyridine results in decreased expression of LAMP1 protein]] (PMID 33359019)
- NFE2L2 protein affects the abundance of the compound (PMID 21775727)
- NFE2L2 protein affects the oxidation of the compound (PMID 29950142)
- diphenyleneiodonium inhibits the reaction [[POR protein results in increased metabolism of Diquat] which results in increased metabolism of the compound] (PMID 21215309)
- [POR protein results in increased metabolism of Diquat] which results in increased metabolism of the compound (PMID 21215309)
- [the compound co-treated with cupric chloride] promotes the reaction [PRNP protein binds to PRNP protein] (PMID 16990274)
- Acetylcysteine inhibits the reaction [TALDO1 gene mutant form results in decreased abundance of the compound] (PMID 19436114)
- TALDO1 gene mutant form results in decreased abundance of the compound (PMID 19436114)
- TIGAR protein results in increased abundance of the compound (PMID 33359019)

Effects on cell and tissue processes:
- [NAD co-treated with the compound deficiency] inhibits the reaction [Phenytoin results in increased androgen metabolic process], in Brain, Microsomes (PMID 19226368)
- [NAD co-treated with the compound deficiency] inhibits the reaction [[Phenytoin results in increased androgen metabolic process] which results in increased abundance of Hydroxytestosterones], in Brain, Microsomes (PMID 19226368)
- [NAD co-treated with the compound deficiency] inhibits the reaction [[Phenytoin results in increased androgen metabolic process] which results in increased hydroxylation of Testosterone], in Brain, Microsomes (PMID 19226368)
- [perfluorooctane sulfonic acid results in decreased cell redox homeostasis] which results in increased reduction of the compound, in Liver (PMID 31926186)
- [[2,3,5,4'-tetrahydroxystilbene-2-O-beta-D-glucopyranoside co-treated with the compound] affects emodin metabolic process] which results in decreased hydroxylation of Emodin, in Microsomes, Liver (PMID 36332690)
- [Iron co-treated with the compound] results in increased lipid oxidation, in Liver (PMID 3105541)
- the compound affects the reaction [Anthracyclines results in increased membrane lipid catabolic process], in Microsomes (PMID 6411900)
- [Busulfan affects the compound biosynthetic process] which affects the abundance of the compound, in Testis (PMID 32416107)
- Deferoxamine inhibits the reaction [[Busulfan affects the compound biosynthetic process] which affects the abundance of the compound], in Testis (PMID 32416107)
- ferrostatin-1 inhibits the reaction [[Busulfan affects the compound biosynthetic process] which affects the abundance of the compound], in Testis (PMID 32416107)
- [[Cadmium co-treated with Arsenic co-treated with Mercury co-treated with Diclofenac co-treated with flumequine] affects the compound metabolic process] which results in increased abundance of the compound, in Liver (PMID 38945390)
- [rhein results in increased the compound metabolic process] which results in increased abundance of the compound, in Liver, Hepatocytes, Cells, Cultured (PMID 31974165)
- [[Sodium Selenite co-treated with Cadmium co-treated with Arsenic co-treated with Mercury co-treated with Diclofenac co-treated with flumequine] affects the compound metabolic process] which results in increased abundance of the compound, in Liver (PMID 38945390)
- [tris(chloroethyl)phosphate affects the compound metabolic process] which results in increased abundance of the compound, in Liver (PMID 35780845)
- the compound inhibits the reaction [TIGAR protein affects the reaction [1-Methyl-4-phenyl-1,2,3,6-tetrahydropyridine results in increased neuron death]], in Pars Compacta, Dopaminergic Neurons (PMID 33359019)
- Carbon Monoxide inhibits the reaction [[isaxonine co-treated with the compound co-treated with Oxygen] results in increased protein modification process], in Microsomes, Liver (PMID 6547179)
- [isaxonine co-treated with the compound co-treated with Oxygen] results in increased protein modification process, in Microsomes, Liver (PMID 6547179)
- Methylcholanthrene promotes the reaction [[isaxonine co-treated with the compound co-treated with Oxygen] results in increased protein modification process], in Microsomes, Liver (PMID 6547179)
- the compound promotes the reaction [Carbamazepine metabolite results in increased protein modification process], in Liver, Microsomes (PMID 8723729)
- the compound promotes the reaction [isaxonine results in increased protein modification process], in Microsomes, Liver (PMID 6547179)
- Phenobarbital promotes the reaction [[isaxonine co-treated with the compound co-treated with Oxygen] results in increased protein modification process], in Microsomes, Liver (PMID 6547179)
- Piperonyl Butoxide inhibits the reaction [[isaxonine co-treated with the compound co-treated with Oxygen] results in increased protein modification process], in Microsomes, Liver (PMID 6547179)
- [Cadmium affects purine nucleotide metabolic process] which results in decreased abundance of the compound, in Kidney (PMID 35100813)
- MIOX protein promotes the reaction [[Cadmium affects purine nucleotide metabolic process] which results in decreased abundance of the compound], in Kidney (PMID 35100813)
- the compound inhibits the reaction [TIGAR protein affects the reaction [[1-Methyl-4-phenyl-1,2,3,6-tetrahydropyridine affects reactive oxygen species metabolic process] which results in increased abundance of Reactive Oxygen Species]], in Mesencephalon (PMID 33359019)

Compound: NADP (MeSH D009249)
